Organism: Rhizobium leguminosarum bv. trifolii (strain WSM2304)

Sub-pathway: L-threonine from L-aspartate
Step 4 of 5: Homoserine kinase, gene thrB (Rleg2_0612), UniProt B5ZSW0, EC 2.7.1.39
  L-homoserine + ATP = O-phospho-L-homoserine + ADP + H(+) [RHEA:13985]
  Evidence for the pathway: by sequence model

Pathway: L-threonine biosynthesis (amino-acid biosynthesis) in Rhizobium leguminosarum bv. trifolii (strain WSM2304).
